One subsystem of iCBG21FR (BioModels MODEL2102050001), a genome-scale metabolic model of Corynebacterium glutamicum ATCC 13032: 2 reactions and 2 genes.

reaction | equation | compartment | EC | gene rule | PMID
Alanine racemase | L-Alanine <-> D-Alanine | cytosol | 5.1.1.1 | lcl_NC_006958_1_prot_WP_011013748_1_567 | -
D-alanine-D-alanine ligase (reversible) | ATP + 2 D-Alanine <-> ADP + H+ + D-Alanyl-D-alanine + Phosphate | cytosol | 6.3.2.4 | lcl_NC_006958_1_prot_WP_011014285_1_1278 | -

Subsystem: G cgb00473